A lipid-related gene of Arabidopsis thaliana (LIPID MAPS Proteome Database).

GO process: phosphatidylinositol phosphorylation (IEA)
Domains: Inositol monophosphatase, metal-binding site; Inositol_monophosphatase

Name of this entry: AT4G05090, Inositol monophosphatase family protein (Arabidopsis thaliana).